MNXR198180: UDP-N-acetyl-D-glucosamine:undecaprenyl-diphospho-N-acetylmuramoyl-L-alanyl-gamma-D-glutamyl-meso-2,6-diaminopimeloyl-D-alanyl-D-alanine 4-beta-N-acetylglucosaminlytransferase

Reaction: UDP (MNXM1102128) + Undecaprenyl-diphospho-N-acetylmuramoyl-(N-acetylglucosamine)-L-alanyl-D-glutamyl-meso-2,6-diaminopimeloyl-D-alanyl-D-alanine (MNXM1370100) + H(+) (MNXM1) = UDP-N-acetyl-alpha-D-glucosamine (MNXM1104529) + Undecaprenyl-diphospho-N-acetylmuramoyl-L-alanyl-D-glutamyl-meso-2,6-diaminopimeloyl-D-alanyl-D-alanine (MNXM1371426)
Mass and charge balanced.
Compounds:
- UDP (MNXM1102128; chebi:58223), C9H11N2O12P2, charge -3, SMILES O=C1C=CN([C@@H]2O[C@H](COP(=O)([O-])OP(=O)([O-])[O-])[C@@H](O)[C@H]2O)C(=O)N1
- Undecaprenyl-diphospho-N-acetylmuramoyl-(N-acetylglucosamine)-L-alanyl-D-glutamyl-meso-2,6-diaminopimeloyl-D-alanyl-D-alanine (MNXM1370100; keggC:C05898), C95H156N8O28P2, charge 0, SMILES CC(=O)N[C@H]1[C@H](O[C@H]2[C@H](O[C@H](C)C(=O)N[C@@H](C)C(=O)N[C@H](CCC(=O)N[C@@H](CCC[C@@H](N)C(=O)O)C(=O)N[C@H](C)C(=O)N[C@H](C)C(=O)O)C(=O)O)[C@@H](NC(C)=O)[C@@H](OP(=O)(O)OP(=O)(O)OC/C=C(/C)CC/C=C(/C)CC/C=C(/C)CC/C=C(/C)CC/C=C(/C)CC/C=C(/C)CC/C=C(/C)CC/C=C(/C)CC/C=C(\C)CC/C=C(\C)CCC=C(C)C)O[C@@H]2CO)O[C@H](CO)[C@@H](O)[C@@H]1O
- H(+) (MNXM1; mnx:PROTON), H, charge 1, SMILES [H+]
- UDP-N-acetyl-alpha-D-glucosamine (MNXM1104529; chebi:57705), C17H25N3O17P2, charge -2, SMILES CC(=O)N[C@H]1[C@@H](OP(=O)([O-])OP(=O)([O-])OC[C@H]2O[C@@H](N3C=CC(=O)NC3=O)[C@H](O)[C@@H]2O)O[C@H](CO)[C@@H](O)[C@@H]1O
- Undecaprenyl-diphospho-N-acetylmuramoyl-L-alanyl-D-glutamyl-meso-2,6-diaminopimeloyl-D-alanyl-D-alanine (MNXM1371426; keggC:C05897), C87H143N7O23P2, charge 0, SMILES CC(=O)N[C@H]1[C@@H](OP(=O)(O)OP(=O)(O)OC/C=C(/C)CC/C=C(/C)CC/C=C(/C)CC/C=C(/C)CC/C=C(/C)CC/C=C(/C)CC/C=C(/C)CC/C=C(/C)CC/C=C(\C)CC/C=C(\C)CCC=C(C)C)O[C@H](CO)[C@@H](O)[C@@H]1O[C@H](C)C(=O)N[C@@H](C)C(=O)N[C@H](CCC(=O)N[C@@H](CCC[C@@H](N)C(=O)O)C(=O)N[C@H](C)C(=O)N[C@H](C)C(=O)O)C(=O)O
EC numbers: 2.4.1.227 (undecaprenyldiphospho-muramoylpentapeptide beta-N-acetylglucosaminyltransferase)

The same reaction in each source database:
- KEGG R05032 (UDP-N-acetyl-D-glucosamine:undecaprenyl-diphospho-N-acetylmuramoyl-L-alanyl-gamma-D-glutamyl-meso-2,6-diaminopimeloyl-D-alanyl-D-alanine 4-beta-N-acetylglucosaminlytransferase): Undecaprenyl-diphospho-N-acetylmuramoyl-L-alanyl-D-glutamyl-meso-2,6-diaminopimeloyl-D-alanyl-D-alanine + UDP-N-acetyl-alpha-D-glucosamine <=> Undecaprenyl-diphospho-N-acetylmuramoyl-(N-acetylglucosamine)-L-alanyl-D-glutamyl-meso-2,6-diaminopimeloyl-D-alanyl-D-alanine + UDP
